EC 1.1.1.87: homoisocitrate dehydrogenase (BRENDA) (part 2 of 2)
Reaction: (1R,2S)-1-hydroxybutane-1,2,4-tricarboxylate + NAD+ = 2-oxoadipate + CO2 + NADH + H+

Protein in Deinococcus radiodurans: studied in [Miyazaki 2005b, Yamamoto 2007]
Substrates and products in Deinococcus radiodurans: 3-isopropylmalate + NAD+ -> ? [Miyazaki 2005b]; homoisocitrate + NAD+ -> ? (1.5fold preferred to isocitrate) [Miyazaki 2005b]; isocitrate + NAD+ -> ? [Miyazaki 2005b, Yamamoto 2007]; (2R,3S)-3-(2-hydroxyethyl)malate + NAD+ -> ? [Yamamoto 2007]; (2R,3S)-3-(3-aminopropyl)malate + NAD+ -> ? [Yamamoto 2007]; (2R,3S)-3-(3-hydroxypropyl)malate + NAD+ -> ? [Yamamoto 2007]; (2R,3S)-3-(4-hydroxybutyl)malate + NAD+ -> ? [Yamamoto 2007]; (2R,3S)-3-(4-pentenyl)malic acid + NAD+ -> ? [Yamamoto 2007]; (2R,3S)-3-allylmalic acid + NAD+ -> ? [Yamamoto 2007]; (2R,3S)-3-propylmalic acid + NAD+ -> ? [Yamamoto 2007]; 3-vinylmalate + NAD+ -> ? [Yamamoto 2007]; ethylmalate + NAD+ -> ? [Yamamoto 2007]; homoisocitrate + NAD+ -> ? [Yamamoto 2007]; isopropylmalate + NAD+ -> ? [Yamamoto 2007]; no activity with tartrate [Yamamoto 2007]
Cofactors in Deinococcus radiodurans: NAD+ [Miyazaki 2005b, Yamamoto 2007]
Metals and ions in Deinococcus radiodurans: K+ (required) [Miyazaki 2005b]; Mn2+ (required) [Miyazaki 2005b]; Mg2+ [Yamamoto 2007]
Inhibitors (-) in Deinococcus radiodurans: (R,E)-(3-carboxypropylidene)malic acid (competitive) [Yamamoto 2007]; (R,E)-(3-hydroxypropylidene)malic acid (competitive) [Yamamoto 2007]; (R,Z)-(3-carboxypropylidene)malic acid (competitive) [Yamamoto 2007]; (R,Z)-(3-hydroxypropylidene)malic acid (competitive) [Yamamoto 2007]; 3-vinylmalate [Yamamoto 2007]; synthesis and inhibition potency of substrate analogue inhibitors derived from 3-hydroxyalkylidene- and 3-carboxyalkylidenemalate derivatives, overview [Yamamoto 2007]
Ki in Deinococcus radiodurans: 0.088 mM for 3-vinylmalate (pH 7.8, 28°C, recombinant enzyme) [Yamamoto 2007]; 0.26 mM for (R,Z)-(3-carboxypropylidene)malic acid (pH 7.8, 28°C, recombinant enzyme) [Yamamoto 2007]; 3.1 mM for (R,E)-(3-carboxypropylidene)malic acid (pH 7.8, 28°C, recombinant enzyme) [Yamamoto 2007]; 5.2 mM for (R,E)-(3-hydroxypropylidene)malic acid (pH 7.8, 28°C, recombinant enzyme) [Yamamoto 2007]; 15.3 mM for (R,Z)-(3-hydroxypropylidene)malic acid (pH 7.8, 28°C, recombinant enzyme) [Yamamoto 2007]
KM in Deinococcus radiodurans: 0.211 mM for homoisocitrate (pH 7.8, 25°C, recombinant wild-type enzyme) [Miyazaki 2005b]; 0.291 mM for isocitrate (pH 7.8, 25°C, recombinant wild-type enzyme) [Miyazaki 2005b]; 0.465 mM for isocitrate (pH 7.8, 25°C, recombinant mutant A80del) [Miyazaki 2005b]; 0.819 mM for homoisocitrate (pH 7.8, 25°C, recombinant mutant A80del) [Miyazaki 2005b]; 1 mM for homoisocitrate (pH 7.8, 25°C, recombinant mutant R87V) [Miyazaki 2005b]; 1.33 mM for 3-isopropylmalate (pH 7.8, 25°C, recombinant wild-type enzyme) [Miyazaki 2005b]; 1.5 mM for homoisocitrate (pH 7.8, 25°C, recombinant mutant R87T) [Miyazaki 2005b]; 0.083 mM for 3-vinylmalate (pH 7.8, 28°C, recombinant enzyme) [Yamamoto 2007]; 0.211 mM for homoisocitrate (pH 7.8, 28°C, recombinant enzyme) [Yamamoto 2007]; 0.291 mM for isocitrate (pH 7.8, 28°C, recombinant enzyme) [Yamamoto 2007]; 0.47 mM for (2R,3S)-3-(4-hydroxybutyl)malate (pH 7.8, 28°C, recombinant enzyme) [Yamamoto 2007]; 0.51 mM for (2R,3S)-3-(3-hydroxypropyl)malate (pH 7.8, 28°C, recombinant enzyme) [Yamamoto 2007]; 0.59 mM for (2R,3S)-3-(2-hydroxyethyl)malate (pH 7.8, 28°C, recombinant enzyme) [Yamamoto 2007]; 0.78 mM for (2R,3S)-3-propylmalic acid (pH 7.8, 28°C, recombinant enzyme) [Yamamoto 2007]; 1 mM for ethylmalate (pH 7.8, 28°C, recombinant enzyme) [Yamamoto 2007]; 1.33 mM for isopropylmalate (pH 7.8, 28°C, recombinant enzyme) [Yamamoto 2007]; 2.7 mM for (2R,3S)-3-(4-pentenyl)malic acid (pH 7.8, 28°C, recombinant enzyme) [Yamamoto 2007]; 2.8 mM for (2R,3S)-3-allylmalic acid (pH 7.8, 28°C, recombinant enzyme) [Yamamoto 2007]
kcat in Deinococcus radiodurans: 0.371 s-1 for 3-isopropylmalate (pH 7.8, 25°C, recombinant wild-type enzyme) [Miyazaki 2005b]; 5.46 s-1 for homoisocitrate (pH 7.8, 25°C, recombinant mutant A80del) [Miyazaki 2005b]; 10.9 s-1 for isocitrate (pH 7.8, 25°C, recombinant mutant A80del) [Miyazaki 2005b]; 20.8 s-1 for homoisocitrate (pH 7.8, 25°C, recombinant mutant R87V) [Miyazaki 2005b]; 27.8 s-1 for homoisocitrate (pH 7.8, 25°C, recombinant mutant R87T) [Miyazaki 2005b]; 42.8 s-1 for isocitrate (pH 7.8, 25°C, recombinant wild-type enzyme) [Miyazaki 2005b]; 46.2 s-1 for homoisocitrate (pH 7.8, 25°C, recombinant wild-type enzyme) [Miyazaki 2005b]; 0.37 s-1 for isopropylmalate (pH 7.8, 28°C, recombinant enzyme) [Yamamoto 2007]; 0.77 s-1 for 3-vinylmalate (pH 7.8, 28°C, recombinant enzyme) [Yamamoto 2007]; 2-8 s-1 for (2R,3S)-3-(4-hydroxybutyl)malate (pH 7.8, 28°C, recombinant enzyme) [Yamamoto 2007]; 3 s-1 for (2R,3S)-3-(4-pentenyl)malic acid (pH 7.8, 28°C, recombinant enzyme) [Yamamoto 2007]; 25 s-1 for (2R,3S)-3-(2-hydroxyethyl)malate (pH 7.8, 28°C, recombinant enzyme) [Yamamoto 2007]; 29 s-1 for (2R,3S)-3-(3-hydroxypropyl)malate (pH 7.8, 28°C, recombinant enzyme) [Yamamoto 2007]; 37 s-1 for (2R,3S)-3-allylmalic acid (pH 7.8, 28°C, recombinant enzyme) [Yamamoto 2007]; 43 s-1 for isocitrate (pH 7.8, 28°C, recombinant enzyme) [Yamamoto 2007]; 43 s-1 for ethylmalate (pH 7.8, 28°C, recombinant enzyme) [Yamamoto 2007]; 46 s-1 for homoisocitrate (pH 7.8, 28°C, recombinant enzyme) [Yamamoto 2007]; 53 s-1 for (2R,3S)-3-propylmalic acid (pH 7.8, 28°C, recombinant enzyme) [Yamamoto 2007]
Specific activity in Deinococcus radiodurans: substrate specificity, recombinant enzyme, overview [Yamamoto 2007]
Variants in Deinococcus radiodurans: A80del (site-directed mutagenesis, the mutant shows altered substrate specificity preferring isocitrate to homoisocitrate, it is unable to oxidize 3-isopropylmalate, the specificity is similar to the enzyme from Thermus thermophilus) [Miyazaki 2005b]; modulation of the broad substrate specificity of the trifunctional enzyme through site-directed mutagenesis, overview [Miyazaki 2005b]; R87T (site-directed mutagenesis, the mutant oxidizes homoisocitrate, but not isocitrate and 3-isopropylmalate) [Miyazaki 2005b]; R87V (site-directed mutagenesis, the mutant oxidizes homoisocitrate, but not isocitrate and 3-isopropylmalate) [Miyazaki 2005b]
Subunits in Deinococcus radiodurans: tetramer (4 * 40000, recombinant enzyme, SDS-PAGE) [Miyazaki 2005b]
Molecular weight in Deinococcus radiodurans: 40000 Da (4 * 40000, recombinant enzyme, SDS-PAGE) [Miyazaki 2005b]; 154000 Da (recombinant enzyme, gel filtration) [Miyazaki 2005b]
pH optimum in Deinococcus radiodurans: 7.8 (assay at) [Miyazaki 2005b, Yamamoto 2007]
Temperature optimum in Deinococcus radiodurans: 25 °C (assay at) [Miyazaki 2005b]; 28 °C (assay at) [Yamamoto 2007]
Cloning in Deinococcus radiodurans: DNA and amino acid sequence determination and analysis, overexpression in Escherichia coli strain OM17 [Miyazaki 2005b]
Purification in Deinococcus radiodurans: recombinant enzyme from Escherichia coli strain OM17 by anion exchange and hydrophobic interaction chromatography, followed by another step of anion exchange chromatography [Miyazaki 2005b]
Names used in Deinococcus radiodurans: HICDH [Miyazaki 2005b, Yamamoto 2007]

Protein in Candida albicans: studied in [Garrad 1992]; gene LYS12 [Gabriel 2013]
Natural substrates and products in Candida albicans: 1-hydroxy-1,2,4-butanetricarboxylate + NAD+ -> 2-oxoadipate + CO2 + NADH [Garrad 1992]; (1R,2S)-1-hydroxybutane-1,2,4-tricarboxylate + NAD+ -> 2-oxoadipate + CO2 + NADH + H+ (strict specificity for homoisocitrate) [Gabriel 2013]
Substrates and products in Candida albicans: (1R,2S)-1-hydroxybutane-1,2,4-tricarboxylate + NAD+ -> 2-oxoadipate + CO2 + NADH + H+ (strict specificity for homoisocitrate, the enzyme selectively binds the Mg(II):homoisocitrate complex) [Gabriel 2013]; substrate docking study [Gabriel 2013]
Cofactors in Candida albicans: NAD+ [Gabriel 2013]
Metals and ions in Candida albicans: K+ (dependent on) [Gabriel 2013]; Mg2+ (dependent on) [Gabriel 2013]
Inhibitors (-) in Candida albicans: (2R,3S)-3-(p-carboxybenzyl)malate [Gabriel 2013]; (2S)-thiahomocitrate [Gabriel 2013]; inhibitor docking study, molecular modeling of CaHIcDH-inhibitor interaction, overview [Gabriel 2013]
IC50 in Candida albicans: 0.000097 mM for (2S)-thiahomocitrate (recombinant His-tagged enzyme, pH 7.8, 20°C) [Gabriel 2013]; 2.97 mM for (2R,3S)-3-(p-carboxybenzyl)malate (recombinant His-tagged enzyme, pH 7.8, 20°C, competitive versus (1R,2S)-1-hydroxybutane-1,2,4-tricarboxylate) [Gabriel 2013]; 3.78 mM for (2R,3S)-3-(p-carboxybenzyl)malate (recombinant His-tagged enzyme, pH 7.8, 20°C) [Gabriel 2013]
KM in Candida albicans: 0.042 mM for NAD+ (native enzyme, pH 7.8, 20°C) [Gabriel 2013]; 0.074 mM for (1R,2S)-1-hydroxybutane-1,2,4-tricarboxylate (recombinant His-tagged enzyme, pH 7.8, 20°C) [Gabriel 2013]; 0.45 mM for (1R,2S)-1-hydroxybutane-1,2,4-tricarboxylate (native enzyme, pH 7.8, 20°C) [Gabriel 2013]; 1.09 mM for NAD+ (recombinant His-tagged enzyme, pH 7.8, 20°C) [Gabriel 2013]
kcat in Candida albicans: 0.38 s-1 for NAD+ (recombinant His-tagged enzyme, pH 7.8, 20°C) [Gabriel 2013]; 0.38 s-1 for (1R,2S)-1-hydroxybutane-1,2,4-tricarboxylate (recombinant His-tagged enzyme, pH 7.8, 20°C) [Gabriel 2013]; 0.4 s-1 for NAD+ (native enzyme, pH 7.8, 20°C) [Gabriel 2013]; 0.4 s-1 for (1R,2S)-1-hydroxybutane-1,2,4-tricarboxylate (native enzyme, pH 7.8, 20°C) [Gabriel 2013]
kcat/KM in Candida albicans: 0.35 mM-1 s-1 for NAD+ (recombinant His-tagged enzyme, pH 7.8, 20°C) [Gabriel 2013]; 0.44 mM-1 s-1 for NAD+ (native enzyme, pH 7.8, 20°C) [Gabriel 2013]; 5.16 mM-1 s-1 for (1R,2S)-1-hydroxybutane-1,2,4-tricarboxylate (recombinant His-tagged enzyme, pH 7.8, 20°C) [Gabriel 2013]; 8.75 mM-1 s-1 for (1R,2S)-1-hydroxybutane-1,2,4-tricarboxylate (native enzyme, pH 7.8, 20°C) [Gabriel 2013]
Specific activity in Candida albicans: mutant 18804 1.4 SE, 1 SE is change in absorption at wavelength 520 nm per 2 h per milligram of protein [Garrad 1992]
Function in Candida albicans: three-dimensional structure and homology modeling, overview [Gabriel 2013]
Subunits in Candida albicans: three-dimensional structure and homology modeling, overview [Gabriel 2013]; tetramer (4 * 42600, SDS-PAGE, x * 41491, sequence calculation) [Gabriel 2013]
Molecular weight in Candida albicans: 41491 Da (4 * 42600, SDS-PAGE, x * 41491, sequence calculation) [Gabriel 2013]; 42600 Da (4 * 42600, SDS-PAGE, x * 41491, sequence calculation) [Gabriel 2013]; 158000 Da (gel filtration) [Gabriel 2013]
pH optimum in Candida albicans: 7.8 (assay at) [Gabriel 2013]
Temperature optimum in Candida albicans: 20 °C (assay at) [Gabriel 2013]
Cloning in Candida albicans: LYS1 gene codes for the alpha-aminoadipate pathway enzymes in fungi, can complement LYS1-deficient mutants of Candida albicans and Saccharomyces cerevisiae, amplification in Escherichia coli [Garrad 1992]; expression of His-tagged enzyme in Escherichia coli strain TOP 10F' [Gabriel 2013]
Purification in Candida albicans: recombinant His-tagged enzyme from Escherichia coli strain TOP 10F by nickel affinity chromatography' [Gabriel 2013]
Application in Candida albicans: medicine (detection of unique gene LYS1 for rapid identification of pathogenic fungi, LYS1 gene is a possible target for selective inhibition of growth of pathogenic fungi in vivo) [Garrad 1992]
Names used in Candida albicans: HICDH [Gabriel 2013]

Protein in Thermus thermophilus: studied in [Miyazaki 2003, Miyazaki 2005c]; hicd (Q5SIJ1) [Nango 2011]
Natural substrates and products in Thermus thermophilus: 1-hydroxy-1,2,4-butanetricarboxylate + NAD+ -> 2-oxoadipate + CO2 + NADH (involved in lysine biosynthesis through alpha-aminoadipate) [Miyazaki 2003]; (1R,2S)-1-hydroxybutane-1,2,4-tricarboxylate + NAD+ -> 2-oxoadipate + CO2 + NADH + H+ [Nango 2011]
Substrates and products in Thermus thermophilus: 1-hydroxy-1,2,3-propanetricarboxylate + NAD+ -> ? (more effective substrate than 1-hydroxy-1,2,4-butanetricarboxylate) [Miyazaki 2003]; 1-hydroxy-1,2,4-butanetricarboxylate + NAD+ -> 2-oxoadipate + CO2 + NADH [Miyazaki 2003]; no activity with 3-isopropylmalate [Miyazaki 2003]; homoisocitrate + NAD+ -> ? [Miyazaki 2005c]; isocitrate + NAD+ -> ? (20fold preferred to homoisocitrate) [Miyazaki 2005c]; substrate binding site structure, the substrate specificity is determined by residue Arg85, no activity with 3-isopropylmalate [Miyazaki 2005c]; (1R,2S)-1-hydroxybutane-1,2,4-tricarboxylate + NAD+ -> 2-oxoadipate + CO2 + NADH + H+ (i.e. (2R,3S)-homoisocitrate) [Nango 2011]
Cofactors in Thermus thermophilus: NAD+ [Miyazaki 2003, Miyazaki 2005c, Nango 2011]
Metals and ions in Thermus thermophilus: Mg2+ [Miyazaki 2005c]; Mg2+ (essentially required) [Nango 2011]
Inhibitors (-) in Thermus thermophilus: (2S,3S)-(-)-3-methylmercaptomalic acid [Nango 2011]; (2S,3S)-thiahomoisocitrate (interacts through hydrogen bonding to Arg 118, Tyr 125 and Lys 171 in the active site, enzyme binding structure, overview) [Nango 2011]
Ki in Thermus thermophilus: 0.013 mM for (2S,3S)-thiahomoisocitrate (pH 7.8, 60°C) [Nango 2011]
KM in Thermus thermophilus: 0.4 mM for 1-hydroxy-1,2,3-propanetricarboxylate (purified enzyme, pH 8.0, 60°C) [Miyazaki 2003]; 7.5 mM for 1-hydroxy-1,2,4-butanetricarboxylate (purified enzyme, pH 8.0, 60°C) [Miyazaki 2003]; 0.161 mM for isocitrate (pH 7.5, 60°C, recombinant mutant V135M) [Miyazaki 2005c]; 0.521 mM for isocitrate (pH 7.5, 60°C, recombinant wild-type enzyme) [Miyazaki 2005c]; 7.5 mM for (1R,2S)-1-hydroxybutane-1,2,4-tricarboxylate (pH 7.8, 60°C) [Nango 2011]
kcat in Thermus thermophilus: 171 s-1 for 1-hydroxy-1,2,4-butanetricarboxylate (purified enzyme, pH 8.0, 60°C) [Miyazaki 2003]; 171 s-1 for 1-hydroxy-1,2,3-propanetricarboxylate (purified enzyme, pH 8.0, 60°C) [Miyazaki 2003]; 211 s-1 for isocitrate (pH 7.5, 60°C, recombinant mutant V135M) [Miyazaki 2005c]; 438 s-1 for isocitrate (pH 7.5, 60°C, recombinant wild-type enzyme) [Miyazaki 2005c]
Specific activity in Thermus thermophilus: 564 µmol/min/mg (purified enzyme, pH 8.0, 60°C, with 1-hydroxy-1,2,4-butanetricarboxylate as substrate) [Miyazaki 2003]; 8579 µmol/min/mg (purified enzyme, pH 8.0, 60°C, with 1-hydroxy-1,2,3-propanetricarboxylate as substrate) [Miyazaki 2003]
Function in Thermus thermophilus: metabolism (homoisocitrate dehydrogenase is involved in the alpha-aminoadipate pathway of lysine biosynthesis) [Nango 2011]
Variants in Thermus thermophilus: R85V (complete loss of activity with isocitrate, significant activity with 3-isopropylmalate, no effect on activity with homoisocitrate) [Miyazaki 2003]; V135M (site-directed mutagenesis, tetramer-to-dimer structural transition enhances the activity with isocitrate 1.6fold) [Miyazaki 2005c]
Subunits in Thermus thermophilus: tetramer (subunit interface, crystal structure analysis) [Miyazaki 2005c]
pH optimum in Thermus thermophilus: 7.5 (assay at) [Miyazaki 2005c]; 7.8 (assay at) [Nango 2011]
Temperature optimum in Thermus thermophilus: 60 °C (assay at) [Miyazaki 2005c, Nango 2011]
Thermal stability in Thermus thermophilus: 90 °C (half life: 16.7 h) [Miyazaki 2003]; 93.6 °C (melting point) [Miyazaki 2003]
Crystal structure in Thermus thermophilus: purified recombinant enzyme, hanging drop vapour diffusion method, 10 mg/ml protein with reservoir solution containing 24% PEG 400, and 0.1 M citrate, pH 4.8, addition of 0.003 ml drops of 0.1 M MgCl2, 5 mM isocitrate or homoisocitrate, and of a 0.001 ml drop 50 mM CdCl2, equilibration against 0.5 ml reservoir solution, 5 days at 20°C, X-ray diffraction structure determination and analysis at 1.85 A resolution, molecular replacement [Miyazaki 2005c]; enzyme in binary complex with inhibitor (2S,3S)-thiahomoisocitrate, sitting drop vapour diffusion method, 0.00 ml of 8.7 mg/ml protein in 5 mM Tris-HCl, pH 7.8. 0.8 mM inhibitor, and 1.7 mM NAD, is mixed with 0.002 ml of reservoir solution containing 40% 2-methyl-2,4-pentandiol and 100 mM citrate pH 4.85, eqilibration against 1 ml resetvoir solution, X-ray diffrcation structure determination and analysis at 2.6 A resolution, molecular replacement [Nango 2011]
Cloning in Thermus thermophilus: expressed in Escherichia coli BL21(DE3) [Miyazaki 2003]
Names used in Thermus thermophilus: HICDH [Miyazaki 2005c, Nango 2011]

Protein in Saccharomycopsis lipolytica: studied in [Gaillardin 1982]
Natural substrates and products in Saccharomycopsis lipolytica: 1-hydroxy-1,2,4-butanetricarboxylate + NAD+ -> 2-oxoadipate + CO2 + NADH (production of 2-oxoadipic acid, a precursor of lysine biosynthesis) [Gaillardin 1982]
Substrates and products in Saccharomycopsis lipolytica: 1-hydroxy-1,2,4-butanetricarboxylate + NAD+ -> 2-oxoadipate + CO2 + NADH [Gaillardin 1982]
Cofactors in Saccharomycopsis lipolytica: NAD+ [Gaillardin 1982]; NADH [Gaillardin 1982]
Metals and ions in Saccharomycopsis lipolytica: K+ (required for optimal activity) [Gaillardin 1982]; Mg2+ (required) [Gaillardin 1982]; Mn2+ (stimulation of oxidative decarboxylation) [Gaillardin 1982]
Inhibitors (-) in Saccharomycopsis lipolytica: 2-oxoadipate [Gaillardin 1982]; homoisocitrate [Gaillardin 1982]; Oxaloglutarate [Gaillardin 1982]
Specific activity in Saccharomycopsis lipolytica: 6.304 µmol/min/mg [Gaillardin 1982]
Subunits in Saccharomycopsis lipolytica: dimer (2 * 48000, at high protein concentration or in presence of substrate the enzyme exists as dimer) [Gaillardin 1982]; monomer (1 * 48000, native or denaturing PAGE) [Gaillardin 1982]
Molecular weight in Saccharomycopsis lipolytica: 48000 Da (native or denaturing PAGE) [Gaillardin 1982]
Temperature optimum in Saccharomycopsis lipolytica: 20 °C (assay at) [Gaillardin 1982]
Stability in Saccharomycopsis lipolytica: Mg2+ stabilizes [Gaillardin 1982]; Mn2+ stabilizes [Gaillardin 1982]
Storage in Saccharomycopsis lipolytica: -20°C, stable as ammonium sulfate precipitate [Gaillardin 1982]; 0°C, pH 7.2, rapid loss of activity [Gaillardin 1982]

Protein in Pyrococcus horikoshii: hdh (A4CYJ9) (gene PH1722 or hdh) [Miyazaki 2005a]
Natural substrates and products in Pyrococcus horikoshii: 3-isopropylmalate + NAD+ -> ? [Miyazaki 2005a]; homoisocitrate + NAD+ -> ? [Miyazaki 2005a]; isocitrate + NAD+ -> ? [Miyazaki 2005a]; the enzyme is trifunctional performing the activities of 3-isopropylmalate, isocitrate, and homoisocitrate dehydrogenase in one pathway [Miyazaki 2005a]
Cofactors in Pyrococcus horikoshii: NAD+ [Miyazaki 2005a]
Metals and ions in Pyrococcus horikoshii: Mn2+ [Miyazaki 2005a]
KM in Pyrococcus horikoshii: 0.0164 mM for isocitrate (pH 7.8, 70°C, recombinant enzyme) [Miyazaki 2005a]; 0.0183 mM for homoisocitrate (pH 7.8, 70°C, recombinant enzyme) [Miyazaki 2005a]
kcat in Pyrococcus horikoshii: 13.7 s-1 for homoisocitrate (pH 7.8, 70°C, recombinant enzyme) [Miyazaki 2005a]; 14.8 s-1 for isocitrate (pH 7.8, 70°C, recombinant enzyme) [Miyazaki 2005a]
pH optimum in Pyrococcus horikoshii: 7.8 (assay at) [Miyazaki 2005a]
Temperature optimum in Pyrococcus horikoshii: 70 °C (assay at) [Miyazaki 2005a]
Cloning in Pyrococcus horikoshii: DNA and amino acid sequence determination and analysis, expression of His-tagged enzyme in Escherichia coli [Miyazaki 2005a]
Purification in Pyrococcus horikoshii: recombinnat His-tagged enzyme from Escherichia coli by metal affinity chromatography [Miyazaki 2005a]
Names used in Pyrococcus horikoshii: HICDH [Miyazaki 2005a]; isocitrate-homoisocitrate dehydrogenase [Miyazaki 2005a]; protein PH1722 [Miyazaki 2005a]

Protein in Mus musculus: studied in [Sandell 2007]; isoform Rdh10 [Romand 2008]
Natural substrates and products in Mus musculus: additional information; comment, then products: retinol dehydrogenase 10 activity is critical for spatiotemporal synthesis of retinoic acid during embrogenesis (not stated) [Sandell 2007]
Substrates and products in Mus musculus: retinol dehydrogenase 10 activity is critical for spatiotemporal synthesis of retinoic acid during embrogenesis; products: (not stated) [Sandell 2007]
Source tissue in Mus musculus: brain (mRNA level of isoform Rdh10 declines during development, with strong and lasting expression in the meninges and choroid plexuses. Expression is also present in the striatum) [Romand 2008]; choroid plexus (mRNA level of isoform Rdh10 declines during development, with strong and lasting expression in the meninges and choroid plexuses. Expression is also present in the striatum) [Romand 2008]; corpus striatum (mRNA level of isoform Rdh10 declines during development, with strong and lasting expression in the meninges and choroid plexuses. Expression is also present in the striatum) [Romand 2008]; ear (inner ear, specific expression of isoform Rdh10 in the endolymphatic system and stria vascularis) [Romand 2008]; eye (mRNA expression of isoform Rdh10 both in the prospective pigmented epithelium and neural retina) [Romand 2008]; meninx (mRNA level of isoform Rdh10 declines during development, with strong and lasting expression in the meninges and choroid plexuses. Expression is also present in the striatum) [Romand 2008]; olfactory tract (and vibrissae follicles, expression of isoform Rdh10 from early stages in regions where sensory receptors appear and mesenchymal/epithelial interactions take place) [Romand 2008]; retina (mRNA expression of isoform Rdh10 both in the prospective pigmented epithelium and neural retina) [Romand 2008]; retinal pigment epithelium (mRNA expression of isoform Rdh10 both in the prospective pigmented epithelium and neural retina) [Romand 2008]
Variants in Mus musculus: trex mutant allele, T to C exchange at nucleotide 251. Midgestation lethal mutant which displays craniofacial, limb, and organ abnormalities due to insufficient retinoic acid signaling [Sandell 2007]
Organism in Mus musculus: isoform Rdh10 [Sandell 2007]

Protein in Thermococcus kodakarensis KUW1: studied in [Shimizu 2017]
Substrates and products in Thermococcus kodakarensis KUW1: 3-isopropylmalate + NAD+ -> alpha-ketoisocaproate + NADH + H+ + CO2 (the enzyme has low catalytic efficiency toward 3-isopropylmalate) [Shimizu 2017]; D-malate + NAD+ -> ? (weak activity) [Shimizu 2017]; homoisocitrate + NAD+ <=> alpha-ketoadipate + NADH + H+ + CO2 (highest activity) [Shimizu 2017]; isocitrate + NADP+ -> 2-oxoglutarate + NADPH + H+ + CO2 [Shimizu 2017]; no activity with L-tartrate [Shimizu 2017]

Protein in Thermus thermophilus HB27 / ATCC BAA-163 / DSM 7039: studied in [Miyazaki 2003]
Natural substrates and products in Thermus thermophilus HB27 / ATCC BAA-163 / DSM 7039: 1-hydroxy-1,2,4-butanetricarboxylate + NAD+ -> 2-oxoadipate + CO2 + NADH (involved in lysine biosynthesis through alpha-aminoadipate) [Miyazaki 2003]
Substrates and products in Thermus thermophilus HB27 / ATCC BAA-163 / DSM 7039: 1-hydroxy-1,2,3-propanetricarboxylate + NAD+ -> ? (more effective substrate than 1-hydroxy-1,2,4-butanetricarboxylate) [Miyazaki 2003]; 1-hydroxy-1,2,4-butanetricarboxylate + NAD+ -> 2-oxoadipate + CO2 + NADH [Miyazaki 2003]; no activity with 3-isopropylmalate [Miyazaki 2003]

Protein in Aspergillus fumigatus: studied in [Garrad 1992]
Natural substrates and products in Aspergillus fumigatus: 1-hydroxy-1,2,4-butanetricarboxylate + NAD+ -> 2-oxoadipate + CO2 + NADH [Garrad 1992]
Specific activity in Aspergillus fumigatus: 0.1 SE, 1 SE is change in absorption at wavelength 520 nm per 2 h per milligram of protein [Garrad 1992]
Application in Aspergillus fumigatus: medicine (detection of unique gene LYS1 for rapid identification of pathogenic fungi, LYS1 gene is a possible target for selective inhibition of growth of pathogenic fungi in vivo) [Garrad 1992]

Protein in Cryptococcus neoformans: studied in [Garrad 1992]
Natural substrates and products in Cryptococcus neoformans: 1-hydroxy-1,2,4-butanetricarboxylate + NAD+ -> 2-oxoadipate + CO2 + NADH [Garrad 1992]
Specific activity in Cryptococcus neoformans: several mutant with about 0.1 SE, 1 SE is change in absorption at wavelength 520 nm per 2 h per milligram of protein [Garrad 1992]
Application in Cryptococcus neoformans: medicine (detection of unique gene LYS1 for rapid identification of pathogenic fungi, LYS1 gene is a possible target for selective inhibition of growth of pathogenic fungi in vivo) [Garrad 1992]

Protein in Candida albicans ATCC 10231: gene LYS12 [Gabriel 2013]
Natural substrates and products in Candida albicans ATCC 10231: (1R,2S)-1-hydroxybutane-1,2,4-tricarboxylate + NAD+ -> 2-oxoadipate + CO2 + NADH + H+ (strict specificity for homoisocitrate) [Gabriel 2013]
Substrates and products in Candida albicans ATCC 10231: (1R,2S)-1-hydroxybutane-1,2,4-tricarboxylate + NAD+ -> 2-oxoadipate + CO2 + NADH + H+ (strict specificity for homoisocitrate, the enzyme selectively binds the Mg(II):homoisocitrate complex) [Gabriel 2013]; substrate docking study [Gabriel 2013]

Protein in Schizosaccharomyces pombe: studied in [Ye 1988]
Natural substrates and products in Schizosaccharomyces pombe: 1-hydroxy-1,2,4-butanetricarboxylate + NAD+ -> 2-oxoadipate + CO2 + NADH (alpha-aminoadipate pathway for biosynthesis of lysine) [Ye 1988]
Substrates and products in Schizosaccharomyces pombe: 1-hydroxy-1,2,4-butanetricarboxylate + NAD+ -> 2-oxoadipate + CO2 + NADH [Ye 1988]

Protein in Saccharomyces cerevisiae ATCC 204508: LYS12 (P40495) [Wang 2017]
Substrates and products in Saccharomyces cerevisiae ATCC 204508: (1R,2S)-1-hydroxybutane-1,2,4-tricarboxylate + NAD+ -> 2-oxoadipate + CO2 + NADH + H+ [Wang 2017]

References:
[Ye 1988] Ye, Z.H.; Bhattacharjee, J.K. Lysine biosynthesis pathway and biochemical blocks of lysine auxotrophs of Schizosaccharomyces pombe (1988), J. Bacteriol., 170, 5968-5970.
[Garrad 1992] Garrad, R.C.; Bhattacharjee, J.K.; J. Bacteriol. 174, 7379-7384 (1992) Lysine biosynthesis in selected pathogenic fungi: characterization of lysine auxotrophs and the cloned LYS1 gene of Candida albicans
[Gaillardin 1982] Gaillardin, C.M.; Ribet, A.M.; Heslot, H. Wild-type and mutant forms of homoisocitric dehydrogenase in the yeast Saccharomycopsis lipolytica (1982), Eur. J. Biochem., 128, 489-494.
[Miyazaki 2003] Miyazaki, J.; Kobashi, N.; Nishiyama, M.; Yamane, H. Characterization of homoisocitrate dehydrogenase involved in lysine biosynthesis of an extremely thermophilic bacterium, Thermus thermophilus HB27, and evolutionary implication of beta-decarboxylating dehydrogenase (2003), J. Biol. Chem., 278, 1864-1871.
[Miyazaki 2005a] Miyazaki, K. Bifunctional isocitrate-homoisocitrate dehydrogenase: a missing link in the evolution of beta-decarboxylating dehydrogenase (2005), Biochem. Biophys. Res. Commun., 331, 341-346.
[Miyazaki 2005b] Miyazaki, K. Identification of a novel trifunctional homoisocitrate dehydrogenase and modulation of the broad substrate specificity through site-directed mutagenesis (2005), Biochem. Biophys. Res. Commun., 336, 596-602.
[Yamamoto 2007] Yamamoto, T.; Miyazaki, K.; Eguchi, T.; Bioorg. Med. Chem. 15, 1346-1355 (2007) Substrate specificity analysis and inhibitor design of homoisocitrate dehydrogenase
[Miyazaki 2005c] Miyazaki, J.; Asada, K.; Fushinobu, S.; Kuzuyama, T.; Nishiyama, M. Crystal structure of tetrameric homoisocitrate dehydrogenase from an extreme thermophile, Thermus thermophilus: involvement of hydrophobic dimer-dimer interaction in extremely high thermotolerance (2005), J. Bacteriol., 187, 6779-6788.
[Sandell 2007] Sandell, L.L.; Sanderson, B.W.; Moiseyev, G.; Johnson, T.; Mushegian, A.; Young, K.; Rey, J.P.; Ma, J.X.; Staehling-Hampton, K.; Trainor, P.A. RDH10 is essential for synthesis of embryonic retinoic acid and is required for limb, craniofacial, and organ development (2007), Genes Dev., 21, 1113-1124.
[Romand 2008] Romand, R.; Kondo, T.; Cammas, L.; Hashino, E.; Dolle, P. Dynamic expression of the retinoic acid-synthesizing enzyme retinol dehydrogenase 10 (rdh10) in the developing mouse brain and sensory organs (2008), J. Comp. Neurol., 508, 879-892.
[Gabriel 2013] Gabriel, I.; Vetter, N.D.; Palmer, D.R.; Milewska, M.J.; Wojciechowski, M.; Milewski, S. Homoisocitrate dehydrogenase from Candida albicans: properties, inhibition, and targeting by an antifungal pro-drug (2013), FEMS Yeast Res., 13, 143-155.
[Nango 2011] Nango, E.; Yamamoto, T.; Kumasaka, T.; Eguchi, T. Structure of Thermus thermophilus homoisocitrate dehydrogenase in complex with a designed inhibitor (2011), J. Biochem., 150, 607-614.
[Wang 2017] Wang, J.; Wu, Y.; Sun, X.; Yuan, Q.; Yan, Y. De novo biosynthesis of glutarate via alpha-keto acid carbon chain extension and decarboxylation pathway in Escherichia coli (2017), ACS Synth. Biol., 6, 1922-1930 .
[Shimizu 2017] Shimizu, T.; Yin, L.; Yoshida, A.; Yokooji, Y.; Hachisuka, S.; Sato, T.; Tomita, T.; Nishida, H.; Atomi, H.; Kuzuyama, T.; Nishiyama, M. Structure and function of an ancestral-type beta-decarboxylating dehydrogenase from Thermococcus kodakarensis (2017), Biochem. J., 474, 105-122 .